Relations of Homo sapiens GPR68 in Comparative Toxicogenomics Database, through Pathway Commons
This database curates links between chemicals and genes. Its gene-to-gene pairs are inferred by rule, often only because both genes are linked to the same chemical, so the cited papers may not show a direct effect.

GPR68 has its expression controlled by AHR [PMID 20064835]; TGFB1 [PMID 30165855]; TNF [PMID 28174749].
GPR68 is affected by 17beta-estradiol [PMID 30165855]; 2,3,7,8-tetrachlorodibenzodioxine [PMID 20064835, 20819909, 30096437]; 3,3',4,4',5-pentachlorobiphenyl [PMID 23146750]; AICA ribonucleotide [PMID 28174749]; CGP 52608 [PMID 28238834]; Lactic Acid [PMID 30851411]; aristolochic acid A [PMID 33212167]; benzo[a]pyrene [PMID 20064835, 27901495]; beta-naphthoflavone [PMID 32858204]; bisphenol A [PMID 31601247]; boron nitride [PMID 30644070]; cisplatin [PMID 27594783]; dexamethasone [PMID 25047013]; dioxygen [PMID 28174749]; diuron [PMID 35967413]; fulvestrant [PMID 31601247]; nickel atom [PMID 25583101]; paracetamol [PMID 26690555]; polychlorobiphenyl [PMID 21334430]; silicon dioxide [PMID 25895662]; temozolomide [PMID 31758290]; valproic acid [PMID 29154799].
GPR68 is in a complex with HIF1A; RORA.